Fatty acid metabolism in Oryctolagus cuniculus (Rabbit)

Class: Lipid metabolism

Member: Cytochrome P450 1A1, gene CYP1A1, UniProt P05176, EC 1.14.14.1, 4.2.1.152
  an alcohol + oxidized [NADPH--hemoprotein reductase] + H2O + H(+) => an organic molecule + reduced [NADPH--hemoprotein reductase] + O2 [RHEA:17149]
  estrone + reduced [NADPH--hemoprotein reductase] + O2 => 2-hydroxyestrone + oxidized [NADPH--hemoprotein reductase] + H2O + H(+) [RHEA:47208]
  estrone + reduced [NADPH--hemoprotein reductase] + O2 => 4-hydroxyestrone + oxidized [NADPH--hemoprotein reductase] + H2O + H(+) [RHEA:47292]
  estrone + reduced [NADPH--hemoprotein reductase] + O2 => 6alpha-hydroxyestrone + oxidized [NADPH--hemoprotein reductase] + H2O + H(+) [RHEA:47308]
  estrone + reduced [NADPH--hemoprotein reductase] + O2 => 15alpha-hydroxyestrone + oxidized [NADPH--hemoprotein reductase] + H2O + H(+) [RHEA:47312]
  estrone + reduced [NADPH--hemoprotein reductase] + O2 => 16alpha-hydroxyestrone + oxidized [NADPH--hemoprotein reductase] + H2O + H(+) [RHEA:47204]
  17beta-estradiol + reduced [NADPH--hemoprotein reductase] + O2 => 2-hydroxy-17beta-estradiol + oxidized [NADPH--hemoprotein reductase] + H2O + H(+) [RHEA:47212]
  17beta-estradiol + reduced [NADPH--hemoprotein reductase] + O2 => 4-hydroxy-17beta-estradiol + oxidized [NADPH--hemoprotein reductase] + H2O + H(+) [RHEA:47280]
  17beta-estradiol + reduced [NADPH--hemoprotein reductase] + O2 => 6alpha-hydroxy-17beta-estradiol + oxidized [NADPH--hemoprotein reductase] + H2O + H(+) [RHEA:47284]
  17beta-estradiol + reduced [NADPH--hemoprotein reductase] + O2 => 7alpha-hydroxy-17beta-estradiol + oxidized [NADPH--hemoprotein reductase] + H2O + H(+) [RHEA:47288]
  17beta-estradiol + reduced [NADPH--hemoprotein reductase] + O2 => 15alpha-hydroxy-17beta-estradiol + oxidized [NADPH--hemoprotein reductase] + H2O + H(+) [RHEA:47276]
  (5Z,8Z,11Z)-eicosatrienoate + reduced [NADPH--hemoprotein reductase] + O2 => 19-hydroxy-(5Z,8Z,11Z)-eicosatrienoate + oxidized [NADPH--hemoprotein reductase] + H2O + H(+) [RHEA:50076]
  (5Z,8Z,11Z,14Z)-eicosatetraenoate + reduced [NADPH--hemoprotein reductase] + O2 => 16-hydroxy-(5Z,8Z,11Z,14Z)-eicosatetraenoate + oxidized [NADPH--hemoprotein reductase] + H2O + H(+) [RHEA:49972]
  (5Z,8Z,11Z,14Z)-eicosatetraenoate + reduced [NADPH--hemoprotein reductase] + O2 => 17-hydroxy-(5Z,8Z,11Z,14Z)-eicosatetraenoate + oxidized [NADPH--hemoprotein reductase] + H2O + H(+) [RHEA:49968]
  (5Z,8Z,11Z,14Z)-eicosatetraenoate + reduced [NADPH--hemoprotein reductase] + O2 => 18-hydroxy-(5Z,8Z,11Z,14Z)-eicosatetraenoate + oxidized [NADPH--hemoprotein reductase] + H2O + H(+) [RHEA:39811]
  (5Z,8Z,11Z,14Z)-eicosatetraenoate + reduced [NADPH--hemoprotein reductase] + O2 => 19-hydroxy-(5Z,8Z,11Z,14Z)-eicosatetraenoate + oxidized [NADPH--hemoprotein reductase] + H2O + H(+) [RHEA:39759]
  (5Z,8Z,11Z,14Z,17Z)-eicosapentaenoate + reduced [NADPH--hemoprotein reductase] + O2 => 19-hydroxy-(5Z,8Z,11Z,14Z,17Z)-eicosapentaenoate + oxidized [NADPH--hemoprotein reductase] + H2O + H(+) [RHEA:39787]
  (5Z,8Z,11Z,14Z)-eicosatetraenoate + reduced [NADPH--hemoprotein reductase] + O2 => (8R,9S)-epoxy-(5Z,11Z,14Z)-eicosatrienoate + oxidized [NADPH--hemoprotein reductase] + H2O + H(+) [RHEA:49884]
  (5Z,8Z,11Z,14Z)-eicosatetraenoate + reduced [NADPH--hemoprotein reductase] + O2 => (11R,12S)-epoxy-(5Z,8Z,14Z)-eicosatrienoate + oxidized [NADPH--hemoprotein reductase] + H2O + H(+) [RHEA:49880]
  (5Z,8Z,11Z,14Z)-eicosatetraenoate + reduced [NADPH--hemoprotein reductase] + O2 => (14S,15R)-epoxy-(5Z,8Z,11Z)-eicosatrienoate + oxidized [NADPH--hemoprotein reductase] + H2O + H(+) [RHEA:49856]
  (5Z,8Z,11Z,14Z)-eicosatetraenoate + reduced [NADPH--hemoprotein reductase] + O2 => (14R,15S)-epoxy-(5Z,8Z,11Z)-eicosatrienoate + oxidized [NADPH--hemoprotein reductase] + H2O + H(+) [RHEA:49860]
  (5Z,8Z,11Z,14Z,17Z)-eicosapentaenoate + reduced [NADPH--hemoprotein reductase] + O2 => (17R,18S)-epoxy-(5Z,8Z,11Z,14Z)-eicosatetraenoate + oxidized [NADPH--hemoprotein reductase] + H2O + H(+) [RHEA:39779]
  (4Z,7Z,10Z,13Z,16Z,19Z)-docosahexaenoate + reduced [NADPH--hemoprotein reductase] + O2 => (19S,20R)-epoxy-(4Z,7Z,10Z,13Z,16Z)-docosapentaenoate + oxidized [NADPH--hemoprotein reductase] + H2O + H(+) [RHEA:52124]
  (4Z,7Z,10Z,13Z,16Z,19Z)-docosahexaenoate + reduced [NADPH--hemoprotein reductase] + O2 => (19R,20S)-epoxy-(4Z,7Z,10Z,13Z,16Z)-docosapentaenoate + oxidized [NADPH--hemoprotein reductase] + H2O + H(+) [RHEA:52120]
  all-trans-retinol + reduced [NADPH--hemoprotein reductase] + O2 => all-trans-retinal + oxidized [NADPH--hemoprotein reductase] + 2 H2O + H(+) [RHEA:42092]
  all-trans-retinal + reduced [NADPH--hemoprotein reductase] + O2 => all-trans-retinoate + oxidized [NADPH--hemoprotein reductase] + H2O + 2 H(+) [RHEA:42088]
  (13S)-hydroperoxy-(9Z,11E)-octadecadienoate => 13-oxo-(9Z,11E)-octadecadienoate + H2O [RHEA:48716]
  (12S)-hydroperoxy-(5Z,8Z,10E,14Z)-eicosatetraenoate => 12-oxo-(5Z,8Z,10E,14Z)-eicosatetraenoate + H2O [RHEA:37947]
  (15S)-hydroperoxy-(5Z,8Z,11Z,13E)-eicosatetraenoate => 15-oxo-(5Z,8Z,11Z,13E)-eicosatetraenoate + H2O [RHEA:48636]
  (5S)-hydroperoxy-(6E,8Z,11Z,14Z)-eicosatetraenoate => 5-oxo-(6E,8Z,11Z,14Z)-eicosatetraenoate + H2O [RHEA:48632]
  Cofactors: heme
  Location: Endoplasmic reticulum membrane; Peripheral membrane protein. Mitochondrion inner membrane; Peripheral membrane protein. Microsome membrane; Peripheral membrane protein. Cytoplasm
  Function: A cytochrome P450 monooxygenase involved in the metabolism of various endogenous substrates, including fatty acids, steroid hormones and vitamins. Mechanistically, uses molecular oxygen inserting one oxygen atom into a substrate, and reducing the second into a water molecule, with two electrons provided by NADPH via cytochrome P450 reductase (CPR; NADPH-ferrihemoprotein reductase). Catalyzes the hydroxylation of carbon-hydrogen bonds. Exhibits high catalytic activity for the formation of hydroxyestrogens from estrone (E1) and 17beta-estradiol (E2), namely 2-hydroxy E1 and E2, as well as D-ring hydroxylated E1 and E2 at the C15alpha and C16alpha positions. Displays different regioselectivities for polyunsaturated fatty acids (PUFA) hydroxylation. Catalyzes the epoxidation of double bonds of certain PUFA. Converts arachidonic acid toward epoxyeicosatrienoic acid (EET) regioisomers, 8,9-, 11,12-, and 14,15-EET, that function as lipid mediators in the vascular system. Displays an absolute stereoselectivity in the epoxidation of eicosapentaenoic acid (EPA) producing the 17(R),18(S) enantiomer. May play an important role in all-trans retinoic acid biosynthesis in extrahepatic tissues. Catalyzes two successive oxidative transformation of all-trans retinol to all-trans retinal and then to the active form all-trans retinoic acid. May also participate in eicosanoids metabolism by converting hydroperoxide species into oxo metabolites (lipoxygenase-like reaction, NADPH-independent).
  Evidence for the pathway: by similarity
Member: Cytochrome P450 2E1, gene CYP2E1, UniProt P08682, EC 1.14.14.1, 1.14.13.n7
  an organic molecule + reduced [NADPH--hemoprotein reductase] + O2 => an alcohol + oxidized [NADPH--hemoprotein reductase] + H2O + H(+) [RHEA:17149]
  (5Z,8Z,11Z)-eicosatrienoate + reduced [NADPH--hemoprotein reductase] + O2 => 19-hydroxy-(5Z,8Z,11Z)-eicosatrienoate + oxidized [NADPH--hemoprotein reductase] + H2O + H(+) [RHEA:50076]
  (5Z,8Z,11Z,14Z,17Z)-eicosapentaenoate + reduced [NADPH--hemoprotein reductase] + O2 => 19-hydroxy-(5Z,8Z,11Z,14Z,17Z)-eicosapentaenoate + oxidized [NADPH--hemoprotein reductase] + H2O + H(+) [RHEA:39787]
  (4Z,7Z,10Z,13Z,16Z,19Z)-docosahexaenoate + reduced [NADPH--hemoprotein reductase] + O2 => 21-hydroxy-(4Z,7Z,10Z,13Z,16Z,19Z)-docosahexaenoate + oxidized [NADPH--hemoprotein reductase] + H2O + H(+) [RHEA:50088]
  dodecanoate + reduced [NADPH--hemoprotein reductase] + O2 => 11-hydroxydodecanoate + oxidized [NADPH--hemoprotein reductase] + H2O + H(+) [RHEA:39751]
  tetradecanoate + reduced [NADPH--hemoprotein reductase] + O2 => 13-hydroxytetradecanoate + oxidized [NADPH--hemoprotein reductase] + H2O + H(+) [RHEA:50096]
  4-nitrophenol + NADPH + O2 + H(+) => 4-nitrocatechol + NADP(+) + H2O [RHEA:26205]
  Cofactors: heme
  Regulation: The omega-1 hydroxylase activity is stimulated by cytochrome b5.
  Location: Endoplasmic reticulum membrane; Peripheral membrane protein. Microsome membrane; Peripheral membrane protein. Mitochondrion inner membrane; Peripheral membrane protein
  Evidence for the pathway: by similarity
Member: N-acylethanolamine-hydrolyzing acid amidase, gene NAAA, UniProt G1T7U7, EC 3.5.1.60, 3.5.1.23
  N-hexadecanoylethanolamine + H2O => ethanolamine + hexadecanoate [RHEA:45064]
  an N-(long-chain fatty acyl)ethanolamine + H2O => a long-chain fatty acid + ethanolamine [RHEA:17505]
  N-dodecanoylethanolamine + H2O => dodecanoate + ethanolamine [RHEA:45456]
  N-tetradecanoylethanolamine + H2O => tetradecanoate + ethanolamine [RHEA:45452]
  an N-acylsphing-4-enine + H2O => sphing-4-enine + a fatty acid [RHEA:20856]
  N-hexadecanoylsphing-4-enine + H2O => sphing-4-enine + hexadecanoate [RHEA:38891]
  N-dodecanoylsphing-4-enine + H2O => dodecanoate + sphing-4-enine [RHEA:41291]
  Location: Lysosome. Membrane; Peripheral membrane protein
  Function: Degrades bioactive fatty acid amides to their corresponding acids, with the following preference: N-palmitoylethanolamine > N-myristoylethanolamine > N-stearoylethanolamine > N-oleoylethanolamine > N-linoleoylethanolamine > N-arachidonoylethanolamine.
  Evidence for the pathway: by similarity
